POU6F1
Type: protein
Organism: Homo sapiens
Identifier: Q14863
Protein name: POU domain, class 6, transcription factor 1

Curated causal relations that act on it:
AURKA (Aurora kinase A) down-regulates the activity of POU6F1 by phosphorylation at Ser197 (KLDITPKsAQKLKPV).
  Evidence (PMID 31665313; in vitro): Here, we report that Aurora kinase A phosphorylates mPOU at Ser197 and inhibit its DNA-binding ability.